Ketotifen Drug Metabolism Action Pathway (PW145021)

Organism: Homo sapiens
Category: Drug Action

Compounds and other labels in the diagram
Ketotifen